MNXR120313: bisanhydrobacterioruberin hydratase

Reaction: bisanhydrobacterioruberin (MNXM147440) + H2O (WATER) = monoanhydrobacterioruberin (MNXM148357)
Mass and charge balanced.
Compounds:
- bisanhydrobacterioruberin (MNXM147440; chebi:87121), C50H72O2, charge 0, SMILES CC(C)=CC[C@@H](/C=C/C(C)=C/C=C/C(C)=C/C=C/C(C)=C/C=C/C=C(C)/C=C/C=C(C)/C=C/C=C(C)/C=C/[C@H](CC=C(C)C)C(C)(C)O)C(C)(C)O
- H2O (WATER; mnx:WATER), H2O, charge 0, SMILES [H]O[H]
- monoanhydrobacterioruberin (MNXM148357; chebi:87122), C50H74O3, charge 0, SMILES CC(C)=CC[C@@H](/C=C/C(C)=C/C=C/C(C)=C/C=C/C(C)=C/C=C/C=C(C)/C=C/C=C(C)/C=C/C=C(C)/C=C/[C@H](CCC(C)(C)O)C(C)(C)O)C(C)(C)O
EC numbers: 4.2.1.161 (bisanhydrobacterioruberin hydratase)

The same reaction in each source database:
- KEGG R12712: Monoanhydrobacterioruberin <=> Bisanhydrobacterioruberin + H2O
- MetaCyc RXN-16710: monoanhydrobacterioruberin <= bisanhydrobacterioruberin + H2O
- Rhea 47272: monoanhydrobacterioruberin = bisanhydrobacterioruberin + H2O
- ModelSEED rxn45953: monoanhydrobacterioruberin = H2O + 2,2'-bis-(3-methylbut-2-enyl)-3,4,3',4'-tetradehydro-1,2,1',2'-tetrahydro-psi,psi-carotene-1,1-diol
